(4R,7R)-4-Isopropenyl-7-methyl-2-oxo-oxepanone (cpd08256) in ModelSEED biochemistry

formula C10H16O2, charge 0, mass 168.0; SMILES C=C(C)[C@@H]1CC[C@@H](C)OC(=O)C1; InChIKey DNWZWUWUDAGNJB-RKDXNWHRSA-N

Synonyms: (4R,7R)-4-isopropenyl-7-methyl -2-oxo-oxepanone; (4R,7R)-4-isopropenyl-7-methyloxepan-2-one; (4R,7R)-7-methyl-4-(1-methylethen-1-yl)oxepan-2-one; (4R,7R)-7-methyl-4-(1-methylethenyl)oxepan-2-one; (4R,7R)-7-methyl-4-(prop-1-en-2-yl)oxepan-2-one

KEGG C11402; MetaCyc CPD-10044; ChEBI 228

Formed in:
- (1R,4R)-Dihydrocarvone => (4R,7R)-4-Isopropenyl-7-methyl-2-oxo-oxepanone (rxn04252, EC 1.14.13.105)
- NADPH + O2 + H+ + (1R,4R)-Dihydrocarvone => H2O + NADP + (4R,7R)-4-Isopropenyl-7-methyl-2-oxo-oxepanone (rxn39702, EC 1.14.13.105)
Consumed in:
- (4R,7R)-4-Isopropenyl-7-methyl-2-oxo-oxepanone => (3R)-6-Hydroxy-3-isopropenyl-heptanoate (rxn04256, EC 3.1.1.83)
- H2O + (4R,7R)-4-Isopropenyl-7-methyl-2-oxo-oxepanone => H+ + (3R,6R)-6-hydroxy-3-isopropenylheptanoate (rxn25539, EC 3.1.1.83)
- H2O + (4R,7R)-4-Isopropenyl-7-methyl-2-oxo-oxepanone => H+ + (3R)-6-Hydroxy-3-isopropenyl-heptanoate (rxn39706)